An enzyme

[Reaction]
  hydrazine + 4 ferricytochrome c = N2 + 4 ferrocytochrome c

[Reactions in KEGG]
  Hydrazine + 4 Ferricytochrome c <=> Nitrogen + 4 Ferrocytochrome c (R07174)

[Substrates]
  hydrazine; ferricytochrome c

[Products]
  N2; ferrocytochrome c

[Pathways]
  Nitrogen metabolism (map00910)
  Metabolic pathways (map01100)
  Microbial metabolism in diverse environments (map01120)
  Nitrogen cycle (map01310)

The enzyme described above: hydrazine dehydrogenase
EC 1.7.2.8
Class: Oxidoreductases > Acting on other nitrogenous compounds as donors > With a cytochrome as acceptor
Systematic name: hydrazine:ferricytochrome c oxidoreductase
Also called: HDH

[Comment]
  The enzyme, which is involved in the pathway of anaerobic ammonium oxidation in anammox bacteria, has been purified from the bacterium Candidatus Kuenenia stuttgartiensis. The electrons derived from hydrazine are eventually transferred to the quinone pool.

[Orthologs]
  hydrazine dehydrogenase (hdh, K20935)

[History]
  EC 1.7.2.8 created 2003 as EC 1.7.99.8, modified 2010, transferred 2016 to EC 1.7.2.8

[References]
  Schalk J et al. Involvement of a novel hydroxylamine oxidoreductase in anaerobic ammonium oxidation. Biochemistry 39:5405-12 (2000) PMID:10820012
  Jetten MS et al. Microbiology and application of the anaerobic ammonium oxidation ('anammox') process. Curr Opin Biotechnol 12:283-8 (2001) PMID:11404106
  Kartal B et al. Molecular mechanism of anaerobic ammonium oxidation. Nature 479:127-30 (2011) PMID:21964329
  Kartal B et al. How to make a living from anaerobic ammonium oxidation. FEMS Microbiol Rev 37:428-61 (2013) PMID:23210799
